Protein: HSPA1L (heat shock protein family A (Hsp70) member 1 like)
Species: Homo sapiens
Database: PhosphoSitePlus regulatory sites
Protein type: Chaperone; Heat shock protein; Mitochondrial
UniProt: P34931

Modified sites with a known effect (1):
- S241 phosphorylation: DFDNRLVsHFVEEFK | domain HSP70 | function: activity, induced | process: apoptosis, inhibited; transcription, induced; signaling pathway regulation | note: induces chaperon activity of HSPA1L in vitro;  heat stress-induced apoptosis | PMID 31642047
